Automatic matches of the figure's words to Homo sapiens gene names (unchecked): PRC1, BAP1, BCOR, BCORL1, EZHIP, SMARCA2
Automatic matches of the figure's words to Mus musculus gene names (unchecked): Prc1, Ezh2, Bap1, Suz12, Eed, Bcor, Bcorl1, Ezhip, Smarca2

Caption: Malformation of PcG bodies in cancer. (A) Schematic of recruitment model for PRC1 and PRC2 complexes. i) vPRC1 is recruited by transcription factors or CpGi readers and catalyses H2AK119ub1. ii) PRC2.2 reads H2AK119ub1 and PRC2.1 is recruited to CpGi, these complexes catalyse H3K27me3. iii) cPRC1 reads H3K27me3 and promotes Polycomb mediated looping to other cPRC1 marked regions. (B–E) Illustration of how different mutations of PcG proteins in diverse cancer types affects the PcG recruitment pathway and in turn cPRC1 mediated looping. This includes (B) PRC2 disruption, (C) PRC2-TIP60 complex fusion, (D) vPRC1 disruption, (E) and cPRC1 accumulation. The genes mutated and the cancer they are associated with are listed on the right.
Paper: Know when to fold ‘em: Polycomb complexes in oncogenic 3D genome regulation. Emma J. Doyle, et al. Front Cell Dev Biol. 2022;10:986319. PMC9464936, F3
Pathway figure: Know when to fold ‘em: Polycomb complexes in oncogenic 3D genome regulation
